glycolysis
Metabolism Regulation Maps. Organism: Homo sapiens.

Interactions:
- 2xPKA-R:2xPKA-C + cAMP => 2xPKA-R:cAMP:2xPKA-C
- 2xPKA-R:cAMP:2xPKA-C => PKA-C + 2xPKA-R:cAMP
- 2xPFKFB2 => 2xPFKFB2 {phosphorylated} (catalysed by PKA-C)
- beta-D-fructose-6P => beta-D-fructose-2,6P2 (catalysed by 2xPFKFB2 {phosphorylated})
- beta-D-fructose-2,6P2 => beta-D-fructose-6P (catalysed by 2xPFKFB2)
- beta-D-fructose-6P => beta-D-fructose-1,6P2 (catalysed by PFK1)
- beta-D-fructose-1,6P2 => beta-D-fructose-6P (catalysed by FBP1/2)
- ATP => cAMP + PPi (catalysed by ADCY)
- alpha-D-glucose-6P => beta-D-fructose-6P (catalysed by GPI)

Genes: PRKAR1A, PRKAR1B, PRKAR2A, PRKAR2B, PRKACA, PRKACB, PRKACG, GPI, FBP1, FBP2, PFKL, PFKM, PFKP, ADCY1, ADCY2, ADCY3, ADCY4, ADCY5, ADCY6, ADCY7, ADCY8, ADCY9, PFKFB2

Small molecules and drugs: cAMP, alpha-D-glucose-6P, beta-D-fructose-6P, beta-D-fructose-1,6P2, beta-D-fructose-2,6P2, ATP, PPi